MNXR186611: reaction in the MetaNetX namespace

Reaction: putrescine + O2 + NADPH = H(+) + NADP(+) + 2-hydroxyputrescine + H2O
Mass and charge balanced.
EC numbers: 1.14.13.M64

The same reaction in each source database:
- MetaCyc RXN-18734: putrescine + dioxygen + NADPH + H+ => 2-hydroxyputrescine + H2O + NADP+
- ModelSEED rxn45970: NADPH + O2 + H+ + Putrescine = H2O + NADP + 1,4-diamino-2-butanol
